# Gentamicin A
KEGG compound C01917

Properties:
* Formula: C18H36N4O10
* Exact mass: 468.2431
* Mol weight: 468.50

Reactions:
* ATP + Gentamicin A <=> Diphosphate + 2''-Adenylylgentamicin A (R09047, EC 2.7.7.46)
* S-Adenosyl-L-methionine + 3''-Amino-3''-deoxygentamicin A2 <=> S-Adenosyl-L-homocysteine + Gentamicin A (R11292, EC 2.1.1.-)
* Gentamicin A + Methylcobalamin + S-Adenosyl-L-methionine + H+ + e- <=> Gentamicin X2 + Cob(II)alamin + 5'-Deoxyadenosine + L-Methionine (R11293, EC 2.1.1.-)

Pathways:
* Neomycin, kanamycin and gentamicin biosynthesis (map00524)
* Biosynthesis of secondary metabolites (map01110)

Cross-references:
* CAS: 13291-74-2
* PubChem: 5024
* ChEBI: 28418
* J-GLOBAL: J54.339J
